RIAM-Rap1-GTP complex

Organism: Homo sapiens

Subunits
Amyloid beta A4 precursor protein-binding family B member 1-interacting protein (APBB1IP, UniProt Q7Z5R6). Appears to function in the signal transduction from Ras activation to actin cytoskeletal remodeling. Suppresses insulin-induced promoter activities through AP1 and SRE. Mediates Rap1-induced adhesion.
Ras-related protein Rap-1A (RAP1A, UniProt P62834). Induces morphological reversion of a cell line transformed by a Ras oncogene. Counteracts the mitogenic function of Ras, at least partly because it can interact with Ras GAPs and RAF in a competitive manner